N-acetylpropargylglycine
Homo sapiens, Comparative Toxicogenomics Database, MeSH C092263

Interactions in context:
- N-acetylpropargylglycine inhibits the reaction [[CTH protein co-treated with Cysteine] results in increased chemical synthesis of Hydrogen Sulfide] (PMID 18029544)
